*Sphingolipid Metabolism in Trypanosoma cruzi Dm28c
Subsystem of iIS312_Epimastigote, a genome-scale metabolic model of Trypanosoma cruzi Dm28c. It holds 5 reactions and 10 genes.

reaction | equation | compartment | EC | gene rule | PMID
SERPTr: Serine C-palmitoyltransferase | H+ + Palmitoyl-CoA (n-C16:0CoA) + L-Serine -> 3 Dehydrosphinganine + CO2 + CoA | endoplasmic reticulum | - | TCDM_02494 or TCDM_03696 | -
3DSPHRr: 3-Dehydrosphinganine reductase | 3 Dehydrosphinganine + H+ + NADPH -> NADP+ + Sphinganine | endoplasmic reticulum | - | TCDM_03694 | -
SPHPLr: Sphinganine phosphate lyase | Sphinganine 1 phosphate -> Ethanolamine phosphate + Hexadecanal | endoplasmic reticulum | - | TCDM_06359 | -
SBPP3_1: Sphingoid base-phosphate phosphatase (sphingosine 1-phosphate) | H2O + Sphingosine 1-phosphate -> H+ + Phosphate + Sphingosine cytosol | cytosol | - | TCDM_01880 or TCDM_02336 or TCDM_02337 or TCDM_11157 | -
SPHK21r: Sphingosine kinase 2 | ATP + Sphingosine cytosol -> ADP + Sphingosine 1-phosphate | endoplasmic reticulum | - | TCDM_01320 or TCDM_01321 | -